Glycan: (GlcNAc)2 (Man)7
KEGG glycan G04998

Properties:
Mass: 1559.4
Composition: (GlcNAc)2 (Man)7

Cross-references:
CCSD
GlyTouCan: G57522MT
JCGGDB: JCGG-STR011345
